2-methylthio-N-6-(cis-hydroxy)isopentenyl adenosine-tRNA biosynthesis: steps and enzymes across species

Class: tRNA modification. Curated in 2 organisms.

Members:
- tRNA 2-(methylsulfanyl)-N(6)-isopentenyladenosine(37) hydroxylase (EC 1.14.99.69), 2 proteins: 2-methylsulfanyl-N(6)-dimethylallyladenosine(37) in tRNA + AH2 + O2 = N(6)-[(2E)-4-hydroxy-3-methylbut-2-en-1-yl]-2-(methylsulfanyl)adenosine(37) in tRNA + A + H2O
